Glycolysis in Chlorobium luteolum (strain DSM 273 / BCRC 81028 / 2530) (Pelodictyon luteolum)

Class: Carbohydrate degradation

Sub-pathway: D-glyceraldehyde 3-phosphate and glycerone phosphate from D-glucose
Step 2 of 4: Glucose-6-phosphate isomerase, gene pgi (Plut_1161), UniProt Q3B3Q8, EC 5.3.1.9
  alpha-D-glucose 6-phosphate = beta-D-fructose 6-phosphate [RHEA:11816]
  Location: Cytoplasm
  Function: Catalyzes the reversible isomerization of glucose-6-phosphate to fructose-6-phosphate.
  Evidence for the pathway: by sequence model

Sub-pathway: D-glyceraldehyde 3-phosphate from glycerone phosphate
Step 1 of 1: Triosephosphate isomerase, gene tpiA (Plut_1464), UniProt Q3B2V8, EC 5.3.1.1
  D-glyceraldehyde 3-phosphate = dihydroxyacetone phosphate [RHEA:18585]
  Location: Cytoplasm
  Evidence for the pathway: by sequence model

Sub-pathway: pyruvate from D-glyceraldehyde 3-phosphate
Step 2 of 5: Phosphoglycerate kinase, gene pgk (Plut_2123), UniProt Q3B116, EC 2.7.2.3
  (2R)-3-phosphoglycerate + ATP = (2R)-3-phospho-glyceroyl phosphate + ADP [RHEA:14801]
  Location: Cytoplasm
  Evidence for the pathway: by sequence model
Step 3 of 5: 2,3-bisphosphoglycerate-dependent phosphoglycerate mutase, gene gpmA (Plut_0501), UniProt Q3B5J2, EC 5.4.2.11
  (2R)-2-phosphoglycerate = (2R)-3-phosphoglycerate [RHEA:15901]
  Function: Catalyzes the interconversion of 2-phosphoglycerate and 3-phosphoglycerate.
  Evidence for the pathway: by sequence model
Step 4 of 5: Enolase, gene eno (Plut_1972), UniProt Q3B1G7, EC 4.2.1.11
  (2R)-2-phosphoglycerate = phosphoenolpyruvate + H2O [RHEA:10164]
  Cofactors: Mg(2+)
  Location: Cytoplasm. Secreted. Cell surface
  Evidence for the pathway: by sequence model
